One subsystem of iAPECO1_1312, a genome-scale metabolic model of Escherichia coli APEC O1: 9 reactions and 10 genes.

1. Glycolaldehyde dehydrogenase, EC 1.2.1.21
   Glycolaldehyde + H2O + NAD+ -> Glycolate + 2 H+ + NADH  (cytosol)
   Genes: APECO1_RS07885

2. Formate-tetrahydrofolate ligase, EC 6.3.4.3
   ATP + Formate + 5,6,7,8-Tetrahydrofolate -> 10-Formyltetrahydrofolate + ADP + Phosphate  (cytosol)

3. Formyltetrahydrofolate deformylase, EC 3.5.1.10
   10-Formyltetrahydrofolate + H2O -> Formate + H+ + 5,6,7,8-Tetrahydrofolate  (cytosol)
   Genes: APECO1_RS06525

4. Glycine Cleavage System, EC 1.4.4.2, 1.8.1.4, 2.1.2.10
   Glycine + NAD+ + 5,6,7,8-Tetrahydrofolate -> CO2 + 5,10-Methylenetetrahydrofolate + NADH + Ammonium  (cytosol)
   Genes: APECO1_RS16475 and APECO1_RS16470 and gcvT [APECO1_RS16480] and APECO1_RS00640

5. Methylenetetrahydrofolate dehydrogenase (NADP), EC 1.5.1.5
   5,10-Methylenetetrahydrofolate + NADP+ <-> 5,10-Methenyltetrahydrofolate + NADPH  (cytosol)
   Genes: APECO1_RS02690

6. Methenyltetrahydrofolate cyclohydrolase, EC 3.5.4.9, 1.5.1.15
   H2O + 5,10-Methenyltetrahydrofolate <-> 10-Formyltetrahydrofolate + H+  (cytosol)
   Genes: APECO1_RS02690

7. Tetrahydrofolate aminomethyltransferase, EC 2.1.2.10
   H2O + 5,10-Methenyltetrahydrofolate -> 5-Formyltetrahydrofolate + H+  (cytosol)
   Genes: APECO1_RS14425

8. Aminomethyltransferase, EC 2.1.2.10
   5-Formyltetrahydrofolate + H+ -> H2O + 5,10-Methenyltetrahydrofolate  (cytosol)
   Genes: APECO1_RS16510

9. 5,10-methylenetetrahydrofolate reductase (NADH), EC 1.5.1.20
   2 H+ + 5,10-Methylenetetrahydrofolate + NADH -> 5-Methyltetrahydrofolate + NAD+  (cytosol)
   Genes: APECO1_RS22495

Subsystem: Folate Metabolism